Erythropoietin
KEGG compound C18200
Also called: EPO

Properties:
  Sequence: Ala Pro Pro Arg Leu Ile Cys Asp Ser Arg Val Leu Glu Arg Tyr Leu Leu Glu Ala Lys Glu Ala Glu Asn Ile Thr Thr Gly Cys Ala Glu His Cys Ser Leu Asn Glu Asn Ile Thr Val Pro Asp Thr Lys Val Asn Phe Tyr Ala Trp Lys Arg Met Glu Val Gly Gln Gln Ala Val Glu Val Trp Gln Gly Leu Ala Leu Leu Ser Glu Ala Val Leu Arg Gly Gln Ala Leu Leu Val Asn Ser Ser Gln Pro Trp Glu Pro Leu Gln Leu His Val Asp Lys Ala Val Ser Gly Leu Arg Ser Leu Thr Thr Leu Leu Arg Ala Leu Gly Ala Gln Lys Glu Ala Ile Ser Pro Pro Asp Ala Ala Ser Ala Ala Pro Leu Arg Thr Ile Thr Ala Asp Thr Phe Arg Lys Leu Phe Arg Val Tyr Ser Asn Phe Leu Arg Gly Lys Leu Lys Leu Tyr Thr Gly Glu Ala Cys Arg Thr Gly Asp Arg
  Type: Peptide
  Organism: Homo sapiens

Classification:
  Compounds with biological roles > Hormones and transmitters > Peptide hormones > Erythropoietin
  Bioactive peptides > Non-endocrine glands secretion peptides > Renal peptide

Comment:
  Erythropoietin regulates red blood cell production.

Cross-references:
  CAS: 11096-26-7
  PubChem: 96024415
  ChEBI: 81579
